Effect of SAT1/2, SAT3 and CS3 gene silencing and L-cysteine depletion on sulfur-containing amino acid metabolism
Genetic, metabolomic and transcriptomic analyses of the de novo L-cysteine biosynthetic pathway in the enteric protozoan parasite Entamoeba histolytica. Ghulam Jeelani, et al. Sci Rep. 2017;7:15649. PMC5688106, F3

Effect of SAT1/2, SAT3 and CS3 gene silencing and L-cysteine depletion on sulfur-containing amino acid metabolism. Levels of metabolites extracted from SAT1/2, SAT3 and CS gene silenced (SAT1/2gs, SAT3gs, and CSgs) and control (harboring plasmid psAP2G) strains cultured under normal and L-cysteine lacking (CD) BI-S-33 medium conditions is shown. Data shown are the means ± standard deviations of three biological replicates. In the metabolic pathway schemes, solid arrows represent the steps catalyzed by the enzymes whose encoding genes are present in the E. histolytica genome, whereas an arrow with a dashed line indicates those likely absent in the genome or not yet identified so far. Abbreviations: RPA, relative peak area; 3PGA, 3-phosphoglycerate; SAH, S-adenosylhomocysteine; PGDH, phosphoglycerate dehydrogenase (EC 1.1.1.95); PSAT, phosphoserine aminotransferase (EC 2.6.1.52); PSP, phosphoserine phosphatase (EC 3.1.3.3); MGL, methionine γ-lyase (L-methioninase, EC 4.4.1.11); SAT, serine O-acetyltransferase (EC 2.3.1.30); CS, cysteine synthase (O-acetyl-L-serine sulfhydrylase, EC 2.5.1.47); MAT, methionine adenosyltransferase (S-adenosyl-L-methionine synthetase, EC 2.5.1.6); MT, various methyltransferases (EC 2.1.1.X); and SAHH, adenosylhomocysteinase (S-adenosyl-L-homocysteine hydrolase, EC 3.3.1.1).
